Signed signalling graph, receptors to effectors. Organism: Homo sapiens.

AVP activates (+) AVPR2
AVPR2 activates (+) GNAS
GNAS activates (+) ADCY3
ADCY3 (any of ADCY3, ADCY6, ADCY9) activates (+) 3',5'-cyclic AMP
3',5'-cyclic AMP activates (+) PRKACA
PRKACA (any of PRKACA, PRKACB, PRKACG) activates (+) AQP2; ARHGDIA; CREB3
CREB3 (any of CREB3, CREB1, CREB3L4, CREB3L2, CREB3L3, CREB3L1, CREB5) activates (+) AQP2
AQP2 activates (+) Transport

Genes (20): ADCY3, ADCY6, ADCY9, AQP2, ARHGDIA, ARHGDIB, ARHGDIG, AVP, AVPR2, CREB1, CREB3, CREB3L1, CREB3L2, CREB3L3, CREB3L4, CREB5, GNAS, PRKACA, PRKACB, PRKACG

Pathway: Vasopressin-regulated water reabsorption